Organism: Saccharomyces cerevisiae S288C
Source: Saccharomyces Genome Database

Activated targets (2):
- ATP3 (YBR039W), F1F0 ATP synthase subunit gamma: Western blot; electrophoretic mobility shift assay
- POR1 (YNL055C), porin POR1: Western blot

Repressed targets (4):
- PSK1 (YAL017W), serine/threonine protein kinase PSK1: electrophoretic mobility shift assay
- LAG1 (YHL003C), sphingosine N-acyltransferase LAG1
- QCR8 (YJL166W), ubiquinol--cytochrome-c reductase subunit 8: Northern assay
- LAC1 (YKL008C), sphingosine N-acyltransferase LAC1: electrophoretic mobility shift assay

Regulator: CBF1
Regulator gene: YJR060W, Cbf1p
